Pathway: dUMP biosynthesis
Organism: Chlorobium limicola (strain DSM 245 / NBRC 103803 / 6330)

Class: Pyrimidine metabolism

Sub-pathway: dUMP from dCTP (dUTP route)
Step 2 of 2: Deoxyuridine 5'-triphosphate nucleotidohydrolase, gene dut (Clim_0903), UniProt B3EIP1, EC 3.6.1.23
  dUTP + H2O = dUMP + diphosphate + H(+) [RHEA:10248]
  Cofactors: Mg(2+)
  Evidence for the pathway: by sequence model
